Candidate Homo sapiens genes, from OCR of the figure and alias matching: RHOA, CDC42, RAC1
Candidate Mus musculus genes, from OCR of the figure and alias matching: Rhoa, Cdc42, Rac1

Caption: Schematic representation of putative mechanisms and molecular pathways contributing to dendritic spine remodeling induced by general anesthetics. The majority of general anesthetics activate Ca2+ influx via stimulation of voltage-gated calcium channels (VGCC), ligand-activated receptor channels (LARC) or stimulation of G-protein coupled receptors (GPCR), with the downstream enhancement of VGCC. An increase of intracellular free Ca2+ can also cause Ca2+ induced Ca2+ release (CICR) from intracellular stores and primarily from the endoplasmic reticulum (ER). As a second messenger, Ca2+ binds and activates calmodulin, which acts as part of a Ca2+ signal transduction pathway by modifying its interactions with various target proteins, with the Ca2+calmodulin-dependent kinase II (CaMKII) playing a key role in controlling molecular processes underlying the stability and dynamics of the cytoskeletal protein actin, governing the dynamics of dendritic spine remodeling and plasticity. This involves four major signaling pathways mediated via several members of the Rho family of small GTPase, PAK-phosphatases slingshot, Cdc42, WASP, IRSp53 proteins converging on two effectors—cofilin and Arp2/3 proteins. While the former, cofilin, when activated, causes severing of polymerizing actin with shrinkage of dendritic spines (grey arrowhead), Arp2/3 promotes the assembly of actin and branching (green arrowhead), with enlargement and stabilization of dendritic spines
Paper: Dendritic spine remodeling and plasticity under general anesthesia. Simon Granak, et al. Brain Struct Funct. 2021;226(7):2001-2017. PMC8166894, F3
Pathway figure: Dendritic spine remodeling and plasticity under general anesthesia
